EC 3.1.26.5: ribonuclease P (part 1 of 2)

Class: Hydrolases (EC 3.-.-.-) > Acting on ester bonds (EC 3.1.-.-) > Endoribonucleases producing 5'-phosphomonoesters (EC 3.1.26.-)
Reaction catalysed:
- Endonucleolytic cleavage of RNA, removing 5'-extranucleotides from tRNA precursor
Comments:
- The enzyme, which is found in archaea, bacteria and eukaryotes, is essential for tRNA processing.
- It generates 5'-termini or mature tRNA molecules.
- The enzyme from most sources has been shown to have an RNA chain and a one or more polypeptide chains, but since the RNA chain can act alone as a catalyst in vitro the enzyme should be considered to be a ribozyme.
- Human mitochondrial RNase P has been shown to be a protein that does not require RNA for activity. Spinach chloroplast RNase P has also been shown to function without an RNA component.
Cofactors recorded on its proteins: Zn(2+) (43), Mg(2+) (8), Mn(2+) (6)

Swiss-Prot proteins (703 in 577 organisms):
- Acholeplasma laidlawii (strain PG-8A): rnpA (A9NE63)
- Acidothermus cellulolyticus (strain ATCC 43068 / DSM 8971 / 11B): rnpA (A0LWX2)
- Acinetobacter baumannii (strain AYE): rnpA (B0V5R2)
- Acinetobacter baumannii (strain SDF): rnpA (B0VQP7)
- Acinetobacter baylyi (strain ATCC 33305 / BD413 / ADP1): rnpA (Q6F6K8)
- Aeromonas hydrophila subsp. hydrophila (strain ATCC 7966 / DSM 30187 / BCRC 13018 / CCUG 14551 / JCM 1027 / KCTC 2358 / NCIMB 9240 / NCTC 8049): rnpA (A0KQZ9)
- Aeromonas salmonicida (strain A449): rnpA (A4STS7)
- Aeropyrum pernix (strain ATCC 700893 / DSM 11879 / JCM 9820 / NBRC 100138 / K1): APE_1564.1 (Q9YBN4), rnp1 (Q9YF79), rnp2 (Q9YCV1), rnp3 (Q9YC00), rnp4 (Q9YD20)
- Agrobacterium fabrum (strain C58 / ATCC 33970) (Agrobacterium tumefaciens (strain C58)): rnpA (Q8UIB2)
- Alcanivorax borkumensis (strain ATCC 700651 / DSM 11573 / NCIMB 13689 / SK2): rnpA (Q0VKU6)
- Aliivibrio fischeri (strain ATCC 700601 / ES114) (Vibrio fischeri): rnpA (Q5E8Z7)
- Aliivibrio salmonicida (strain LFI1238) (Vibrio salmonicida (strain LFI1238)): rnpA (B6EP41)
- Alkalilimnicola ehrlichii (strain ATCC BAA-1101 / DSM 17681 / MLHE-1): Mlg_2556 (Q0A5J1)
- Alkaliphilus metalliredigens (strain QYMF): rnpA (A6TXE9)
- Alkaliphilus oremlandii (strain OhILAs) (Clostridium oremlandii (strain OhILAs)): rnpA (A8MKS3)
- Anoxybacillus flavithermus (strain DSM 21510 / WK1): rnpA (B7GMW3)
- Aquifex aeolicus (strain VF5): aq_880 (O67035)
- Arabidopsis thaliana (Mouse-ear cress): PRORP1 (Q66GI4), PRORP2 (Q680B9), PRORP3 (F4JKB6)
- Archaeoglobus fulgidus (strain ATCC 49558 / DSM 4304 / JCM 9628 / NBRC 100126 / VC-16): AF_1936 (O28343), rnp1 (O28362), rnp2 (O29761), rnp3 (O27967), rnp4 (O30127)
- Aromatoleum aromaticum (strain DSM 19018 / LMG 30748 / EbN1) (Azoarcus sp. (strain EbN1)): rnpA (Q5P4P2)
- Arthrobacter sp. (strain FB24): rnpA (A0K2M6)
- Azoarcus olearius: rnpA (A1KCQ1)
- Azotobacter vinelandii (strain DJ / ATCC BAA-1303): rnpA (C1DNF9)
- Bacillus anthracis: rnpA (Q81JH0)
- Bacillus anthracis (strain A0248): rnpA (C3P3F8)
- Bacillus anthracis (strain CDC 684 / NRRL 3495): rnpA (C3LGU4)
- Bacillus cereus (strain 03BB102): rnpA (C1ER80)
- Bacillus cereus (strain AH187): rnpA (B7HZH3)
- Bacillus cereus (strain AH820): rnpA (B7JIL4)
- Bacillus cereus (strain ATCC 10987 / NRS 248): rnpA (Q72WU0)
- Bacillus cereus (strain ATCC 14579 / DSM 31 / CCUG 7414 / JCM 2152 / NBRC 15305 / NCIMB 9373 / NCTC 2599 / NRRL B-3711): rnpA (Q814F3)
- Bacillus cereus (strain B4264): rnpA (B7H7A5)
- Bacillus cereus (strain G9842): rnpA (B7IST7)
- Bacillus cereus (strain Q1): rnpA (B9IT45)
- Bacillus cereus (strain ZK / E33L): rnpA (Q630B5)
- Bacillus cytotoxicus (strain DSM 22905 / CIP 110041 / 391-98 / NVH 391-98): rnpA (A7GVQ0)
- Bacillus mycoides (strain KBAB4) (Bacillus weihenstephanensis): rnpA (A9VTM3)
- Bacillus pumilus (strain SAFR-032): rnpA (A8FJG3)
- Bacillus subtilis (strain 168): rnpA (P25814)
- Bacillus thuringiensis subsp. konkukian (strain 97-27): rnpA (Q6HAE9)
- Bacillus velezensis (strain DSM 23117 / BGSC 10A6 / LMG 26770 / FZB42) (Bacillus amyloliquefaciens subsp. plantarum): rnpA (A7ZAW4)
- Bartonella henselae (strain ATCC 49882 / DSM 28221 / CCUG 30454 / Houston 1) (Rochalimaea henselae): rnpA (Q6G2G7)
- Bartonella quintana (strain Toulouse) (Rochalimaea quintana): rnpA (Q6FZ17)
- Baumannia cicadellinicola subsp. Homalodisca coagulata: rnpA (Q1LTW1)
- Beutenbergia cavernae (strain ATCC BAA-8 / DSM 12333 / CCUG 43141 / JCM 11478 / NBRC 16432 / NCIMB 13614 / HKI 0122): rnpA (C5C6N8)
- Bifidobacterium adolescentis (strain ATCC 15703 / DSM 20083 / NCTC 11814 / E194a): rnpA (A1A3X8)
- Bifidobacterium animalis subsp. lactis (strain AD011): rnpA (B8DV04)
- Bifidobacterium longum (strain DJO10A): rnpA (B3DP24)
- Bifidobacterium longum (strain NCC 2705): rnpA (Q8G6J8)
- Bifidobacterium longum subsp. infantis (strain ATCC 15697 / DSM 20088 / JCM 1222 / NCTC 11817 / S12): rnpA (B7GPF7)
- Blochmanniella floridana: rnpA (Q7VQV1)
- Blochmanniella pennsylvanica (strain BPEN): rnpA (Q494B8)
- Bordetella avium (strain 197N): rnpA (Q2KTI7)
- Bordetella bronchiseptica (strain ATCC BAA-588 / NCTC 13252 / RB50) (Alcaligenes bronchisepticus): rnpA (Q7WDJ7)
- Bordetella parapertussis (strain 12822 / ATCC BAA-587 / NCTC 13253): rnpA (Q7W2K3)
- Bordetella pertussis (strain Tohama I / ATCC BAA-589 / NCTC 13251): rnpA (Q7VSD8)
- Bordetella petrii (strain ATCC BAA-461 / DSM 12804 / CCUG 43448 / CIP 107267 / Se-1111R): rnpA (A9IJC1)
- Borrelia duttonii (strain Ly): rnpA (B5RLZ8)
- Borrelia garinii subsp. bavariensis (strain ATCC BAA-2496 / DSM 23469 / PBi) (Borreliella bavariensis): rnpA (Q661I0)
- Borrelia hermsii (strain HS1 / DAH): rnpA (B2S0E4)
- Borrelia recurrentis (strain A1): rnpA (B5RRP4)
- Borrelia turicatae (strain 91E135): rnpA (A1QZM7)
- Borreliella afzelii (strain PKo) (Borrelia afzelii): rnpA (Q0SN68)
- Borreliella burgdorferi (strain ATCC 35210 / DSM 4680 / CIP 102532 / B31) (Borrelia burgdorferi): rnpA (P50069)
- Borreliella burgdorferi (strain ZS7) (Borrelia burgdorferi): rnpA (B7J207)
- Brevibacillus brevis (strain 47 / JCM 6285 / NBRC 100599): rnpA (C0ZA70)
- Brucella anthropi (strain ATCC 49188 / DSM 6882 / CCUG 24695 / JCM 21032 / LMG 3331 / NBRC 15819 / NCTC 12168 / Alc 37) (Ochrobactrum anthropi): rnpA (A6WYM5)
- Brucella canis (strain ATCC 23365 / NCTC 10854 / RM-666): rnpA (A9MCU8)
- Brucella melitensis biotype 1 (strain ATCC 23456 / CCUG 17765 / NCTC 10094 / 16M): rnpA (Q8YDA2)
- Brucella melitensis biotype 2 (strain ATCC 23457): rnpA (C0RMG2)
- Brucella suis (strain ATCC 23445 / NCTC 10510): rnpA (A9WW33)
- Brucella suis biovar 1 (strain 1330): rnpA (Q8FV30)
- Buchnera aphidicola subsp. Acyrthosiphon pisum (strain APS) (Acyrthosiphon pisum symbiotic bacterium): rnpA (P57130)
- Buchnera aphidicola subsp. Baizongia pistaciae (strain Bp): rnpA (P59413)
- Buchnera aphidicola subsp. Schizaphis graminum (strain Sg): rnpA (P29433)
- Burkholderia mallei (strain ATCC 23344): rnpA (Q62EM2)
- Burkholderia mallei (strain NCTC 10229): rnpA (A2S8D4)
- Burkholderia mallei (strain NCTC 10247): rnpA (A3MS22)
- Burkholderia mallei (strain SAVP1): rnpA (A1V7D7)
- Burkholderia pseudomallei (strain 1106a): rnpA (A3NPW9)
- Burkholderia pseudomallei (strain 668): rnpA (A3N475)
- Burkholderia pseudomallei (strain K96243): rnpA (Q63YW3)
- Caenorhabditis elegans: popl-1 (Q11188)
- Caldanaerobacter subterraneus subsp. tengcongensis (strain DSM 15242 / JCM 11007 / NBRC 100824 / MB4) (Thermoanaerobacter tengcongensis): rnpA (Q8R6K4)
- Campylobacter jejuni (strain RM1221): rnpA (Q5HUJ9)
- Campylobacter jejuni subsp. doylei (strain ATCC BAA-1458 / RM4099 / 269.97): rnpA (A7H368)
- Campylobacter jejuni subsp. jejuni serotype O:2 (strain ATCC 700819 / NCTC 11168): rnpA (Q9PNX5)
- Campylobacter jejuni subsp. jejuni serotype O:23/36 (strain 81-176): rnpA (A1VZV1)
- Campylobacter jejuni subsp. jejuni serotype O:6 (strain 81116 / NCTC 11828): rnpA (A8FM14)
- Carboxydothermus hydrogenoformans (strain ATCC BAA-161 / DSM 6008 / Z-2901): rnpA (Q3AG60)
- Caulobacter vibrioides (strain ATCC 19089 / CIP 103742 / CB 15) (Caulobacter crescentus): rnpA (Q9AA39)
- Caulobacter vibrioides (strain NA1000 / CB15N) (Caulobacter crescentus): rnpA (B8H1E9)
- Chelativorans sp. (strain BNC1): rnpA (Q11LE6)
- Chlamydia abortus (strain DSM 27085 / S26/3) (Chlamydophila abortus): rnpA (Q5L548)
- Chlamydia caviae (strain ATCC VR-813 / DSM 19441 / 03DC25 / GPIC) (Chlamydophila caviae): rnpA (Q821V0)
- Chlamydia felis (strain Fe/C-56) (Chlamydophila felis): rnpA (Q255T8)
- Chlamydia muridarum (strain MoPn / Nigg): rnpA (Q9PLD7)
- Chlamydia pneumoniae (Chlamydophila pneumoniae): rnpA (Q9Z6X2)
- Chlamydia trachomatis serovar A (strain ATCC VR-571B / DSM 19440 / HAR-13): rnpA (Q3KKQ8)
- Chlamydia trachomatis serovar D (strain ATCC VR-885 / DSM 19411 / UW-3/Cx): rnpA (O84789)
- Chlamydia trachomatis serovar L2 (strain ATCC VR-902B / DSM 19102 / 434/Bu): rnpA (B0B910)
- Chlamydia trachomatis serovar L2b (strain UCH-1/proctitis): rnpA (B0BAN9)
- Chlorobaculum tepidum (strain ATCC 49652 / DSM 12025 / NBRC 103806 / TLS) (Chlorobium tepidum): rnpA (Q8KGG4)
- Chlorobium phaeobacteroides (strain DSM 266 / SMG 266 / 2430): rnpA (A1BJZ9)
- Chloroflexus aggregans (strain MD-66 / DSM 9485): rnpA (B8G7S5)
- Chloroflexus aurantiacus (strain ATCC 29364 / DSM 637 / Y-400-fl): rnpA (B9LGI0)
- Chloroflexus aurantiacus (strain ATCC 29366 / DSM 635 / J-10-fl): rnpA (A9WBG7)
- Chromobacterium violaceum (strain ATCC 12472 / DSM 30191 / JCM 1249 / CCUG 213 / NBRC 12614 / NCIMB 9131 / NCTC 9757 / MK): rnpA (Q7NPT6)
- Chromohalobacter israelensis (strain ATCC BAA-138 / DSM 3043 / CIP 106854 / NCIMB 13768 / 1H11) (Chromohalobacter salexigens): rnpA (Q1QS97)
- Citrifermentans bemidjiense (strain ATCC BAA-1014 / DSM 16622 / JCM 12645 / Bem) (Geobacter bemidjiensis): rnpA (B5EGY0)
- Citrobacter koseri (strain ATCC BAA-895 / CDC 4225-83 / SGSC4696): rnpA (A8ACL6)
- Clavibacter michiganensis subsp. michiganensis (strain NCPPB 382): rnpA (A5CVC5)
- Clostridioides difficile (strain 630) (Peptoclostridium difficile): rnpA (Q181T2)
- Clostridium acetobutylicum (strain ATCC 824 / DSM 792 / JCM 1419 / IAM 19013 / LMG 5710 / NBRC 13948 / NRRL B-527 / VKM B-1787 / 2291 / W): rnpA (Q97CV8)
- Clostridium beijerinckii (strain ATCC 51743 / NCIMB 8052) (Clostridium acetobutylicum): rnpA (A6M3M9)
- Clostridium botulinum (strain 657 / Type Ba4): rnpA (C3KWJ9)
- Clostridium botulinum (strain ATCC 19397 / Type A): rnpA (A7FPL5)
- Clostridium botulinum (strain Alaska E43 / Type E3): rnpA (B2V1V3)
- Clostridium botulinum (strain Eklund 17B / Type B): rnpA (B2TRI3)
- Clostridium botulinum (strain Hall / ATCC 3502 / NCTC 13319 / Type A): rnpA (A5I820)
- Clostridium botulinum (strain Kyoto / Type A2): rnpA (C1FP35)
- Clostridium botulinum (strain Langeland / NCTC 10281 / Type F): rnpA (A7GJP3)
- Clostridium botulinum (strain Loch Maree / Type A3): rnpA (B1KUB6)
- Clostridium botulinum (strain Okra / Type B1): rnpA (B1IHS3)
- Clostridium kluyveri (strain ATCC 8527 / DSM 555 / NBRC 12016 / NCIMB 10680 / K1): rnpA (A5N455)
- Clostridium novyi (strain NT): rnpA (A0PX73)
- Clostridium perfringens (strain 13 / Type A): rnpA (Q8XH26)
- Clostridium perfringens (strain ATCC 13124 / DSM 756 / JCM 1290 / NCIMB 6125 / NCTC 8237 / Type A): rnpA (Q0TLZ0)
- Clostridium perfringens (strain SM101 / Type A): rnpA (Q0SPP9)
- Coprothermobacter proteolyticus (strain ATCC 35245 / DSM 5265 / OCM 4 / BT): rnpA (B5Y9B9)
- Corynebacterium aurimucosum (strain ATCC 700975 / DSM 44827 / CIP 107346 / CN-1) (Corynebacterium nigricans): rnpA (C3PL13)
- Corynebacterium diphtheriae (strain ATCC 700971 / NCTC 13129 / Biotype gravis): rnpA (Q6NE96)
- Corynebacterium efficiens (strain DSM 44549 / YS-314 / AJ 12310 / JCM 11189 / NBRC 100395): rnpA (Q8FSU8)
- Corynebacterium glutamicum (strain ATCC 13032 / DSM 20300 / JCM 1318 / BCRC 11384 / CCUG 27702 / LMG 3730 / NBRC 12168 / NCIMB 10025 / NRRL B-2784 / 534): rnpA (Q8NL51)
- Corynebacterium glutamicum (strain R): rnpA (A4QIE5)
- Corynebacterium jeikeium (strain K411): rnpA (Q4JSC2)
- Corynebacterium urealyticum (strain ATCC 43042 / DSM 7109): rnpA (B1VJ37)
- Coxiella burnetii (strain Dugway 5J108-111): rnpA (A9KBT3)
- Coxiella burnetii (strain RSA 331 / Henzerling II): rnpA (A9NBA3)
- Coxiella burnetii (strain RSA 493 / Nine Mile phase I): rnpA (P45648)
- Cronobacter sakazakii (strain ATCC BAA-894) (Enterobacter sakazakii): rnpA (A7MN01)
- Cyanothece sp. (strain PCC 7425 / ATCC 29141): rnpA (B8HR50)
- Dehalococcoides mccartyi (strain ATCC BAA-2266 / KCTC 15142 / 195) (Dehalococcoides ethenogenes (strain 195)): rnpA (Q3Z7P1)
- Dehalococcoides mccartyi (strain CBDB1): rnpA (Q3ZY16)
- Deinococcus geothermalis (strain DSM 11300 / CIP 105573 / AG-3a): rnpA (Q1IY22)
- Deinococcus radiodurans (strain ATCC 13939 / DSM 20539 / JCM 16871 / CCUG 27074 / LMG 4051 / NBRC 15346 / NCIMB 9279 / VKM B-1422 / R1): rnpA (Q9RSH3)
- Desulfatibacillum aliphaticivorans: rnpA (B8FMU9)
- Desulforamulus reducens (strain ATCC BAA-1160 / DSM 100696 / MI-1) (Desulfotomaculum reducens): rnpA (A4J9S4)
- Desulforapulum autotrophicum (strain ATCC 43914 / DSM 3382 / VKM B-1955 / HRM2) (Desulfobacterium autotrophicum): rnpA (C0QIZ3)
- Desulfosudis oleivorans (strain DSM 6200 / JCM 39069 / Hxd3) (Desulfococcus oleovorans): rnpA (A8ZRZ3)
- Desulfotalea psychrophila (strain LSv54 / DSM 12343): rnpA (Q6APZ0)
- Desulfovibrio desulfuricans (strain ATCC 27774 / DSM 6949 / MB): rnpA (B8J2U6)
- Desulfurococcus amylolyticus (strain DSM 18924 / JCM 16383 / VKM B-2413 / 1221n) (Desulfurococcus kamchatkensis): rnp1 (B8D5W2)
- Dictyoglomus thermophilum (strain ATCC 35947 / DSM 3960 / H-6-12): rnpA (B5YBN8)
- Dictyoglomus turgidum (strain DSM 6724 / Z-1310): rnpA (B8DYS1)
- Dictyostelium discoideum (Social amoeba): pop5 (Q54EP3), drpp30 (Q3ZE13)
- Drosophila melanogaster (Fruit fly): mldr (Q9W413)
- Ectopseudomonas mendocina (strain ymp) (Pseudomonas mendocina): rnpA (A4Y1A2)
- Edwardsiella ictaluri (strain 93-146): rnpA (C5BF62)
- Enterococcus faecalis (strain ATCC 700802 / V583): rnpA (Q82YV0)
- Erwinia tasmaniensis (strain DSM 17950 / CFBP 7177 / CIP 109463 / NCPPB 4357 / Et1/99): rnpA (B2VCE5)
- Erythrobacter litoralis (strain HTCC2594): rnpA (Q2N7X0)
- Escherichia coli (strain 55989 / EAEC): rnpA (B7L844)
- Escherichia coli (strain K12 / DH10B): rnpA (B1X9T2)
- Escherichia coli (strain K12 / MC4100 / BW2952): rnpA (C4ZYY1)
- Escherichia coli (strain K12): rnpA (P0A7Y8)
- Escherichia coli (strain SE11): rnpA (B6I3T7)
- Escherichia coli (strain SMS-3-5 / SECEC): rnpA (B1LL31)
- Escherichia coli (strain UTI89 / UPEC): rnpA (Q1R4N2)
- Escherichia coli O127:H6 (strain E2348/69 / EPEC): rnpA (B7UMH1)
- Escherichia coli O139:H28 (strain E24377A / ETEC): rnpA (A7ZTR0)
- Escherichia coli O157:H7: rnpA (Q8XB43)
- Escherichia coli O157:H7 (strain EC4115 / EHEC): rnpA (B5YXA8)
- Escherichia coli O17:K52:H18 (strain UMN026 / ExPEC): rnpA (B7NF21)
- Escherichia coli O1:K1 / APEC: rnpA (A1AHN8)
- Escherichia coli O45:K1 (strain S88 / ExPEC): rnpA (B7MGC5)
- Escherichia coli O6:H1 (strain CFT073 / ATCC 700928 / UPEC): rnpA (Q8FBV5)
- Escherichia coli O7:K1 (strain IAI39 / ExPEC): rnpA (B7NR06)
- Escherichia coli O8 (strain IAI1): rnpA (B7M556)
- Escherichia coli O81 (strain ED1a): rnpA (B7N2E9)
- Escherichia coli O9:H4 (strain HS): rnpA (A8A6G5)
- Escherichia fergusonii (strain ATCC 35469 / DSM 13698 / CCUG 18766 / IAM 14443 / JCM 21226 / LMG 7866 / NBRC 102419 / NCTC 12128 / CDC 0568-73): rnpA (B7LK46)
- Exiguobacterium artemiae (strain DSM 17290 / CCUG 55495 / CIP 109462 / JCM 13490 / 255-15) (Exiguobacterium sibiricum): rnpA (B1YGB0)
- Exiguobacterium sp. (strain ATCC BAA-1283 / AT1b): rnpA (C4KZZ5)
- Finegoldia magna (strain ATCC 29328 / DSM 20472 / WAL 2508) (Peptostreptococcus magnus): rnpA (B0S3V6)
- Fusobacterium nucleatum subsp. nucleatum (strain ATCC 25586 / DSM 15643 / BCRC 10681 / CIP 101130 / JCM 8532 / KCTC 2640 / LMG 13131 / VPI 4355): rnpA (Q8RHA6)
- Geobacillus kaustophilus (strain HTA426): rnpA (Q5KU54)
- Geobacillus sp. (strain WCH70): rnpA (C5D9Z1)
- Geobacillus thermodenitrificans (strain NG80-2): rnpA (A4ITX4)
- Geobacter sp. (strain M21): rnpA (C6DYS3)
- Geotalea uraniireducens (strain Rf4) (Geobacter uraniireducens): rnpA (A5G9V6)
- Gloeothece citriformis (strain PCC 7424) (Cyanothece sp. (strain PCC 7424)): rnpA (B7KHE3)
- Gluconacetobacter diazotrophicus (strain ATCC 49037 / DSM 5601 / CCUG 37298 / CIP 103539 / LMG 7603 / PAl5): rnpA (A9HKS8)
- Gluconobacter oxydans (strain 621H) (Gluconobacter suboxydans): rnpA (Q5FPY1)
- Haemophilus ducreyi (strain 35000HP / ATCC 700724): rnpA (Q7VN34)
- Haemophilus influenzae (strain 86-028NP): rnpA (Q4QLR2)
- Haemophilus influenzae (strain ATCC 51907 / DSM 11121 / KW20 / Rd): rnpA (P44306)
- Haemophilus influenzae (strain PittGG): rnpA (A5UID3)
- Halalkalibacterium halodurans (strain ATCC BAA-125 / DSM 18197 / FERM 7344 / JCM 9153 / C-125) (Bacillus halodurans): rnpA (Q9RCA4)
- Haloarcula marismortui (strain ATCC 43049 / DSM 3752 / JCM 8966 / VKM B-1809) (Halobacterium marismortui): rrnAC2265 (Q5V059), rnp1 (P22527), rnp2 (Q5V2X7), rnp3 (Q5V2X5)
- Halobacterium salinarum (strain ATCC 29341 / DSM 671 / R1): rnp1 (B0R664), rnp2 (B0R594), rnp3 (B0R596), rnp4 (B0R3R4)
- Halobacterium salinarum (strain ATCC 700922 / JCM 11081 / NRC-1) (Halobacterium halobium): rnp1 (O24785), rnp2 (Q9HQ86), rnp4 (Q9HRP7)
- Haloferax volcanii (strain ATCC 29605 / DSM 3757 / JCM 8879 / NBRC 14742 / NCIMB 2012 / VKM B-1768 / DS2) (Halobacterium volcanii): HVO_1114 (D4GW50)
- Halorhodospira halophila (strain DSM 244 / SL1) (Ectothiorhodospira halophila (strain DSM 244 / SL1)): Hhal_2243 (A1WZ95), rnpA (A1WWE2)
- Halorubrum lacusprofundi (strain ATCC 49239 / DSM 5036 / JCM 8891 / ACAM 34): rnp2 (B9LMH2), rnp3 (B9LMH0)
- Hamiltonella defensa subsp. Acyrthosiphon pisum (strain 5AT): rnpA (C4K7P7)
- Helicobacter acinonychis (strain Sheeba): rnpA (Q17ZA3)
- Helicobacter hepaticus (strain ATCC 51449 / 3B1): rnpA (Q7VJX7)
- Helicobacter pylori (strain ATCC 700392 / 26695) (Campylobacter pylori): rnpA (P55997)
- Helicobacter pylori (strain HPAG1): rnpA (Q1CRI1)
- Helicobacter pylori (strain J99 / ATCC 700824) (Campylobacter pylori J99): rnpA (Q9ZJH0)
- Helicobacter pylori (strain P12): rnpA (B6JNU5)
- Helicobacter pylori (strain Shi470): rnpA (B2UVJ3)
- Herpetosiphon aurantiacus (strain ATCC 23779 / DSM 785 / 114-95): rnpA (A9AXK0)
- Histophilus somni (strain 129Pt) (Haemophilus somnus): rnpA (Q0I0Y9)
- Histophilus somni (strain 2336) (Haemophilus somnus): rnpA (B0URU5)
- Homo sapiens (Human): PRORP (O15091)
- Hydrogenobaculum sp. (strain Y04AAS1): HY04AAS1_0994 (B4U969)
- Hyperthermus butylicus (strain DSM 5456 / JCM 9403 / PLM1-5): Hbut_1548 (A2BN08), rnp1 (A2BMC7), rnp4 (A2BN51)
- Idiomarina loihiensis (strain ATCC BAA-735 / DSM 15497 / L2-TR): rnpA (Q5QZK1)
- Ignicoccus hospitalis (strain KIN4/I / DSM 18386 / JCM 14125): Igni_0092 (A8A8M4), rnp1 (A8AA22)
- Kineococcus radiotolerans (strain ATCC BAA-149 / DSM 14245 / SRS30216): rnpA (A6WGN2)
- Klebsiella variicola (strain 342) (Klebsiella pneumoniae): rnpA (B5XZP6)
- Kocuria rhizophila (strain ATCC 9341 / DSM 348 / NBRC 103217 / DC2201): rnpA (B2GJF5)
- Lachnoclostridium phytofermentans (strain ATCC 700394 / DSM 18823 / ISDg) (Clostridium phytofermentans): rnpA (A9KLY3)
- Lacticaseibacillus casei (strain BL23) (Lactobacillus casei): rnpA (B3WBV6)
- Lactiplantibacillus plantarum (strain ATCC BAA-793 / NCIMB 8826 / WCFS1) (Lactobacillus plantarum): rnpA (Q88RX0)
- Lactobacillus acidophilus (strain ATCC 700396 / NCK56 / N2 / NCFM): rnpA (Q5FHQ3)
- Lactobacillus delbrueckii subsp. bulgaricus (strain ATCC 11842 / DSM 20081 / BCRC 10696 / JCM 1002 / NBRC 13953 / NCIMB 11778 / NCTC 12712 / WDCM 00102 / Lb 14): rnpA (Q1G7Z2)
- Lactobacillus delbrueckii subsp. bulgaricus (strain ATCC BAA-365 / Lb-18): rnpA (Q047F7)
- Lactobacillus gasseri (strain ATCC 33323 / DSM 20243 / BCRC 14619 / CIP 102991 / JCM 1131 / KCTC 3163 / NCIMB 11718 / NCTC 13722 / AM63): rnpA (Q040F1)
- Lactobacillus helveticus (strain DPC 4571): rnpA (A8YTQ9)
- Lactobacillus johnsonii (strain CNCM I-12250 / La1 / NCC 533): rnpA (Q74H92)
- Lactococcus lactis subsp. cremoris (strain MG1363): rnpA (A2RHL3)
- Lactococcus lactis subsp. cremoris (strain SK11): rnpA (Q032X2)
- Lactococcus lactis subsp. lactis (strain IL1403) (Streptococcus lactis): rnpA (Q9CJ73)
- Latilactobacillus sakei subsp. sakei (strain 23K) (Lactobacillus sakei subsp. sakei): rnpA (Q38UE4)
- Legionella pneumophila (strain Corby): rnpA (A5IIK5)
- Legionella pneumophila (strain Lens): rnpA (Q5WSE7)
- Legionella pneumophila (strain Paris): rnpA (Q5X0M0)
- Leuconostoc citreum (strain KM20): rnpA (B1MWS3)
- Leuconostoc mesenteroides subsp. mesenteroides (strain ATCC 8293 / DSM 20343 / BCRC 11652 / CCM 1803 / JCM 6124 / NCDO 523 / NBRC 100496 / NCIMB 8023 / NCTC 12954 / NRRL B-1118 / 37Y): rnpA (Q03UI9)
- Levilactobacillus brevis (strain ATCC 367 / BCRC 12310 / CIP 105137 / JCM 1170 / LMG 11437 / NCIMB 947 / NCTC 947) (Lactobacillus brevis): rnpA (Q03N61)
- Ligilactobacillus salivarius (strain UCC118) (Lactobacillus salivarius): rnpA (Q1WRF9)
- Limosilactobacillus fermentum (strain NBRC 3956 / LMG 18251) (Lactobacillus fermentum): rnpA (B2GEU6)
- Limosilactobacillus reuteri (strain DSM 20016) (Lactobacillus reuteri): rnpA (A5VMV1)
- Limosilactobacillus reuteri subsp. reuteri (strain JCM 1112) (Lactobacillus reuteri): rnpA (B2GA53)
- Listeria innocua serovar 6a (strain ATCC BAA-680 / CLIP 11262): rnpA (Q926Q4)
- Listeria monocytogenes serotype 4a (strain HCC23): rnpA (B8DCV5)
- Listeria monocytogenes serotype 4b (strain CLIP80459): rnpA (C1L0I8)
- Listeria monocytogenes serotype 4b (strain F2365): rnpA (Q71VQ7)
- Listeria monocytogenes serovar 1/2a (strain ATCC BAA-679 / EGD-e): rnpA (Q8Y3I1)
- Listeria welshimeri serovar 6b (strain ATCC 35897 / DSM 20650 / CCUG 15529 / CIP 8149 / NCTC 11857 / SLCC 5334 / V8): rnpA (A0AMG4)
- Macaca fascicularis (Crab-eating macaque) (Cynomolgus monkey): PRORP (Q4R366)
- Macrococcoides caseolyticum (strain JCSC5402) (Macrococcus caseolyticus): rnpA (B9E8Z6)
- Malacoplasma penetrans (strain HF-2) (Mycoplasma penetrans): rnpA (Q8EU90)
- Mannheimia succiniciproducens (strain KCTC 0769BP / MBEL55E): rnpA (Q65VC0)
- Maridesulfovibrio salexigens (strain ATCC 14822 / DSM 2638 / NCIMB 8403 / VKM B-1763) (Desulfovibrio salexigens): rnpA (C6C0J4)
- Marinobacter nauticus (strain ATCC 700491 / DSM 11845 / VT8) (Marinobacter aquaeolei): rnpA (A1U7J6)
- Marinomonas sp. (strain MWYL1): rnpA (A6W3V2)
- Mesomycoplasma hyopneumoniae (strain 7448) (Mycoplasma hyopneumoniae): rnpA (Q4A750)
- Mesomycoplasma hyopneumoniae (strain J / ATCC 25934 / NCTC 10110) (Mycoplasma hyopneumoniae): rnpA (Q4A913)
- Mesoplasma florum (strain ATCC 33453 / NBRC 100688 / NCTC 11704 / L1) (Acholeplasma florum): rnpA (Q6F0D5)
- Mesorhizobium japonicum (strain LMG 29417 / CECT 9101 / MAFF 303099) (Mesorhizobium loti (strain MAFF 303099)): rnpA (Q98D89)
- Methanobrevibacter smithii (strain ATCC 35061 / DSM 861 / OCM 144 / PS): rnp1 (A5UL80), rnp2 (A5UJS3), rnp4 (A5UL38)
- Methanocaldococcus jannaschii (strain ATCC 43067 / DSM 2661 / JAL-1 / JCM 10045 / NBRC 100440) (Methanococcus jannaschii): MJ0950 (Q58360), rnp1 (Q57903), rnp2 (Q57917), rnp3 (Q58539), rnp4 (Q58372)
- Methanococcoides burtonii (strain DSM 6242 / NBRC 107633 / OCM 468 / ACE-M): Mbur_1678 (Q12VF4), rnp1 (Q12ZU3), rnp3 (Q12ZC2), rnp4 (Q12VV9)
- Methanococcus aeolicus (strain ATCC BAA-1280 / DSM 17508 / OCM 812 / Nankai-3): Maeo_0950 (A6UVK7), rnp1 (A6UWU6), rnp2 (A6UVH2)
- Methanococcus maripaludis (strain C5 / ATCC BAA-1333): MmarC5_0106 (A4FW52), rnp2 (A4FXR3), rnp3 (A4FZ71), rnp4 (A4FXV4)
- Methanococcus maripaludis (strain C6 / ATCC BAA-1332): MmarC6_1201 (A9A9J1), rnp2 (A9AB65), rnp3 (A9A6K3), rnp4 (A9AB23)
- Methanococcus maripaludis (strain C7 / ATCC BAA-1331): MmarC7_0717 (A6VH58), rnp2 (A6VFH0), rnp3 (A6VJ64), rnp4 (A6VFL2)
- Methanococcus maripaludis (strain DSM 14266 / JCM 13030 / NBRC 101832 / S2 / LL): MMP1472 (Q6LX80), rpl7ae (P62426), rnp1 (P60832), rnp2 (P60780), rnp3 (P60781), rnp4 (P62378)
- Methanococcus vannielii: rnp1 (P14022)
- Methanococcus vannielii (strain ATCC 35089 / DSM 1224 / JCM 13029 / OCM 148 / SB): Mevan_0782 (A6UQB6), rnp1 (A6UQ52), rnp2 (A6UN85), rnp3 (A6US39), rnp4 (A6UNQ2)
- Methanocorpusculum labreanum (strain ATCC 43576 / DSM 4855 / Z): rnp2 (A2ST53), rnp4 (A2STJ3)
- Methanoculleus marisnigri (strain ATCC 35101 / DSM 1498 / JR1): rnp2 (A3CW56), rnp4 (A3CX01)
- Methanopyrus kandleri (strain AV19 / DSM 6324 / JCM 9639 / NBRC 100938): MK1237 (Q8TW01), rnp1 (Q8TGY6), rnp2 (Q8TYB6), rnp3 (Q8TYB5), rnp4 (Q8TGY1)
